Pathway: D-alanine biosynthesis
Organism: Shewanella amazonensis (strain ATCC BAA-1098 / SB2B)

Class: Amino-acid biosynthesis

Sub-pathway: D-alanine from L-alanine
Step 1 of 1: Alanine racemase, gene alr (Sama_3057), UniProt A1SA53, EC 5.1.1.1
  L-alanine = D-alanine [RHEA:20249]
  Cofactors: pyridoxal 5'-phosphate
  Evidence for the pathway: by sequence model
